A human gene variant entry

[Variations]
  TPM3-NTRK1 fusion caused by inversion inv(1)(q21-22q22-23); COSF: 1330 1320 1319
  TPR-NTRK1 fusion caused by inversion inv(1)(q21-22q25)

[Networks]
  ERK signaling (cancer) (nt06210)
  Thyroid cancer (nt06274)

[Diseases]
  Thyroid cancer (H00032)

[Drugs that target it]
  Entrectinib: D10926<JP/US>

The variant described above: TRK fusion
KEGG variant 4914v1, Homo sapiens
Type: 
Gene: NTRK1  high affinity nerve growth factor receptor isoform 2 precursor

[References]
  Kondo T et al. Pathogenetic mechanisms in thyroid follicular-cell neoplasia. Nat Rev Cancer 6:292-306 (2006) doi:10.1038/nrc1836
  Alberti L et al. RET and NTRK1 proto-oncogenes in human diseases. J Cell Physiol 195:168-86 (2003) doi:10.1002/jcp.10252
